Axon guidance
Homo sapiens pathway, WikiPathways WP5289
Classified as: neuron; signaling pathway pertinent to the brain and nervous system

Axon guidance forms neuronal networks. Axons are guided by factors including netrins, ephrins, Slits, and semaphorins. These guidance cues interact with growth cone receptors, and downstream signal transduction pathways converge onto Rho GTPases which change in cytoskeletal organization.  Those cytoskeletal changes determine which way the growth cone will turn.
This pathway is derived from KEGG.

Interactions (the order is not curated; it follows the arrows of the diagram):
1. RGS3 inhibits GNAI1
2. GNAI1 leads to Attraction (dashed line)
3. (SLIT1, SLIT2) modifies ROBO2
4. EFNA1 modifies (RASA1, FYN)
5. EFNA1 modifies EPHA2; EPHA2 modifies EFNA1
6. (RASA1, FYN) leads to Attraction (dashed line)
7. SEMA4F modifies (PLXNB2, MET)
8. (PLXNB2, MET) inhibits RAC1
9. (PLXNB2, MET) inhibits RRAS
10. (PLXNB2, MET) modifies ARHGEF12
11. RAC1 modifies PAK4
12. PAK4 leads to [Regulation of actin cytoskeleton] (dashed line)
13. [Regulation of actin cytoskeleton] leads to Axon repulsion (dashed line)
14. RRAS modifies RHOA
15. RHOA leads to RAF1 (dashed line)
16. RHOA leads to [Regulation of actin cytoskeleton] (dashed line)
17. ARHGEF12 modifies RHOA
18. NTNG1 -- LRRC4C
19. LRRC4C leads to Axon outgrowth (dashed line)
20. NTNG2 -- LRRC4
21. LRRC4 leads to Axon outgrowth (dashed line)
22. NTN1 (CUBN) modifies DCC
23. NTN1 (CUBN) modifies (UNC5D, DCC)
24. (UNC5D, DCC) -- PTPN11
25. RGMA modifies NEO1
26. NEO1 modifies (PTK2 (NCOR1), ARHGEF12)
27. SEMA3A modifies (PLXNA1, NRP1)
28. (PLXNA1, NRP1) modifies RAC1
29. (PLXNA1, NRP1) modifies RHOD
30. PAK4 modifies LIMK1
31. LIMK1 inhibits CFL1
32. CFL1 leads to [Regulation of actin cytoskeleton] (dashed line)
33. RHOD inhibits RND1
34. RND1 modifies (PLXNA1, NRP1)
35. RND1 inhibits RHOA
36. SHH modifies PTCH1
37. SHH modifies BOC
38. PTCH1 modifies SMO
39. SMO leads to Ca²⁺ (dashed line)
40. SMO modifies PRKCA
41. Ca²⁺ modifies PRKCA
42. PRKCA modifies ILK
43. ILK leads to Axon repulsion (dashed line)
44. BOC modifies SMO
45. SMO leads to FYN (dashed line)
46. FYN leads to Axon attraction (dashed line)
47. WNT5A modifies (FZD3, RYK)
48. (FZD3, RYK) leads to Ca²⁺ (dashed line)
49. Ca²⁺ modifies CAMK2A
50. CAMK2A leads to Axon attraction (dashed line)
51. WNT4 modifies FZD3
52. FZD3 leads to PIK3CA (dashed line)
53. PIK3CA leads to PDPK1 (dashed line)
54. PDPK1 leads to (PRKCZ, PARD3, PARD6A) (dashed line)
55. (PRKCZ, PARD3, PARD6A) inhibits GSK3B
56. GSK3B leads to Axon attraction (dashed line)
57. (BMP7, GDF7) modifies BMPR1B
58. BMPR1B modifies LIMK1
59. [Regulation of actin cytoskeleton] leads to Axon attraction (dashed line)
60. SEMA7A modifies PLXNC1
61. SEMA7A modifies ITGB1
62. ITGB1 leads to PTK2 (NCOR1) (dashed line)
63. PTK2 (NCOR1) leads to MAPK1 (dashed line)
64. MAPK1 leads to [Regulation of actin cytoskeleton] (dashed line)
65. ROBO3 inhibits ROBO2
66. BMPR2 modifies TRPC1; TRPC1 modifies BMPR2
67. TRPC1 modifies Ca²⁺
68. Ca²⁺ modifies PPP3CA (KLF4)
69. PPP3CA (KLF4) modifies SHH
70. SHH modifies CFL1 (dashed line)
71. CFL1 leads to Axon repulsion (dashed line)
72. L1CAM modifies (PLXNA1, NRP1)
73. DCC modifies PLCG1
74. DCC modifies PTK2 (NCOR1); PTK2 (NCOR1) modifies DCC
75. DCC -- NCK1
76. PLCG1 leads to Ca²⁺ (dashed line)
77. PPP3CA (KLF4) leads to NFATC2 (dashed line)
78. NFATC2 leads to Transcription (dashed line)
79. Transcription leads to Axon outgrowth (dashed line)
80. PTK2 (NCOR1) modifies (SRC, FYN)
81. (SRC, FYN) inhibits RHOA
82. (SRC, FYN) modifies (CDC42, RAC1)
83. RHOA modifies ROCK1
84. ROCK1 leads to [Regulation of actin cytoskeleton] (dashed line)
85. (CDC42, RAC1) modifies PAK4
86. (CDC42, RAC1) modifies ABLIM3
87. PAK4 -- NCK1
88. ABLIM3 leads to [Regulation of actin cytoskeleton] (dashed line)
89. LRIG2 modifies NEO1 (inhibited by RGMA)
90. (EPHA2, EPHB1) modifies ABL1
91. (EPHA2, EPHB1) modifies RASA1
92. (EPHA2, EPHB1) modifies NGEF
93. ABL1 modifies ENAH
94. RASA1 inhibits HRAS
95. HRAS modifies MAPK1 (dashed line)
96. MAPK1 modifies [MAPK signaling]
97. [MAPK signaling] leads to [Regulation of actin cytoskeleton] (dashed line)
98. NGEF modifies RHOA
99. NGEF inhibits (RAC1, CDC42)
100. ROCK1 modifies [MAPK signaling]
101. EPHB1 modifies EFNB1; EFNB1 modifies EPHB1
102. EFNB1 modifies NCK2
103. NCK2 modifies PTK2 (NCOR1)
104. PTK2 (NCOR1) leads to Repulsion (dashed line)
105. CXCL12 modifies CXCR4
106. CXCR4 modifies GNAI1
107. GNAI1 leads to [Regulation of actin cytoskeleton] (dashed line)
108. MET modifies RND1
109. RND1 modifies RHOA
110. FES modifies (PLXNA1, NRP1)
111. FES modifies (DPYSL5, DPYSL2)
112. (DPYSL5, DPYSL2) leads to Microtubule reorganization (dashed line)
113. Microtubule reorganization leads to Axon repulsion (dashed line)
114. FYN modifies (PLXNA1, NRP1)
115. FYN modifies CDK5
116. CDK5 modifies (DPYSL5, DPYSL2)
117. ARHGEF12 modifies RHOA (dashed line)
118. ROCK1 modifies MYL12B
119. MYL12B inhibits Axon outgrowth (dashed line)
120. (NCK2, PAK4) modifies RAC1
121. RAC1 leads to [Regulation of actin cytoskeleton] (dashed line)
122. ABL1 modifies (ROBO2, ROBO1)
123. ABL1 modifies ENAH (modified by GNAI1)
124. (ROBO2, ROBO1) modifies PAK4
125. (ROBO2, ROBO1) modifies SRGAP2
126. SRGAP2 inhibits CDC42
127. CDC42 leads to [Regulation of actin cytoskeleton] (dashed line)
128. PTK2 (NCOR1) modifies (UNC5D, DCC)
129. PTK2 (NCOR1) modifies SRC; SRC modifies PTK2 (NCOR1)
130. PTK2 (NCOR1) leads to Axon repulsion (dashed line)
131. SRC modifies (UNC5D, DCC)
132. CDC42 modifies PAK4
133. PAK4 modifies [MAPK signaling]
134. GSK3B modifies (DPYSL5, DPYSL2)

Also drawn, without a connecting line: SLIT3; SEMA5B; NTN3; NTN4; SEMA6C

Genes and proteins (94): DCC, LRRC4C, CFL1, RHOA, PLXNA1, NRP1, L1CAM, SEMA3A, FES, FYN, CDK5, PLCG1, DPYSL5, DPYSL2, PLXNB2, SEMA4F, SEMA5B, SEMA6C, SEMA7A, MET, PLXNC1, NCOR1, ITGB1, RAC1, PAK4, RRAS, RND1, ARHGEF12, SRC, RAF1, MAPK1, SHH, PTCH1, SMO, BOC, PRKCA, ILK, WNT5A, FZD3, RYK, TRPC1, CAMK2A, WNT4, UNC5D, PIK3CA, PDPK1, PRKCZ, PARD3, PARD6A, KLF4, CUBN, BMPR2, BMPR1B, BMP7, GDF7, LIMK1, NTN3, CDC42, NCK2, GSK3B, NTN4, LRRC4, NCK1, PTPN11, NFATC2, ROCK1, ABLIM3, NEO1, LRIG2, NTNG1, RGMA, MYL12B, EPHA2, EPHB1, ABL1, NTNG2, RASA1, NGEF, ENAH, HRAS, EFNA1, EFNB1, CXCR4, CXCL12, RGS3, GNAI1, ROBO2, ROBO1, SLIT1, SLIT2, SLIT3, ROBO3, SRGAP2, RHOD

Metabolites: Ca²⁺ (CHEBI:29108)

Linked pathways: Regulation of actin cytoskeleton; MAPK signaling; Cytokine-cytokine receptor interaction; Wnt signaling
Diagram labels: Legend; Neuron
References:
- https://www.kegg.jp/entry/map04360. URL https://www.kegg.jp/entry/map04360
- Goto-Silva L et al. (2021) Quantitative profiling of axonal guidance proteins during the differentiation of human neurospheres. Biochim Biophys Acta Proteins Proteom. PMID 33857633